L-fucose metabolism in Escherichia coli O1:K1 / APEC

Class: Carbohydrate metabolism

Member: L-fucose mutarotase, gene fucU (Ecok1_27370), UniProt A1AEZ1, EC 5.1.3.29
  alpha-L-fucose = beta-L-fucose [RHEA:25580]
  Location: Cytoplasm
  Evidence for the pathway: by sequence model
